Reaction: 2,4-Dichlorotoluene + NADH + Oxygen + H+ <=> 4,6-Dichloro-3-methyl-cis-1,2-dihydroxycyclohexa-3,5-diene + NAD+
KEGG reaction R09201

Equation:
2,4-Dichlorotoluene + NADH + Oxygen + H+ <=> 4,6-Dichloro-3-methyl-cis-1,2-dihydroxycyclohexa-3,5-diene + NAD+

Compounds:
NAD+ (C00003, C21H28N7O14P2)
NADH (C00004, C21H29N7O14P2)
Oxygen (C00007, O2)
H+ (C00080, H)
2,4-Dichlorotoluene (C18300, C7H6Cl2)
4,6-Dichloro-3-methyl-cis-1,2-dihydroxycyclohexa-3,5-diene (C18301, C7H8Cl2O2)

Substrate-product pairs:
NAD+ / NADH (RC00001)
2,4-Dichlorotoluene / 4,6-Dichloro-3-methyl-cis-1,2-dihydroxycyclohexa-3,5-diene (RC00267)

Pathways:
Toluene degradation (map00623)
Microbial metabolism in diverse environments (map01120)
Degradation of aromatic compounds (map01220)

Enzymes:
(EC 1.14.12.-)

Comment:
2,4-dichlorotoluene, NADH:oxygen oxidoreductase (1,2-hydroxylating)
